EC 3.4.24.32: beta-Lytic metalloendopeptidase (BRENDA)
Reaction: Cleavage of N-acetylmuramoyl-/-Ala, and of the insulin B chain at Gly23-/-Phe > Val18-/-Cya
Class: Hydrolases > Acting on peptide bonds (peptidases) > Metalloendopeptidases
Synonyms: Myxobacter beta-lytic proteinase, Achromopeptidase component, Proteinase, beta lytic metallo-, beta-Lytic protease, Myxobacterium sorangium beta-lytic proteinase, Myxobacter495 beta-lytic proteinase, Proteinase, Myxobacterium sorangium beta-lytic, beta-lytic metalloproteinase, EC 3.4.99.13, EC3.4.24.4, Myxobacter AL-1 proteinase I, blp

Jackson, R.L.; Matsueda, G.R. Myxobacter AL-1 protease (1970), Methods Enzymol., 19, 591-599.
Organisms: unidentified myxobacterium, unidentified myxobacterium AL-1
Substrates and products: Azocoll + H2O -> Hydrolyzed azocoll [unidentified myxobacterium, unidentified myxobacterium AL-1]; Bacterial cell walls + H2O -> Hydrolyzed bacterial cell walls (Arthrobacter crystallopoietes cells walls) [unidentified myxobacterium, unidentified myxobacterium AL-1]; Insulin B-chain + H2O -> Hydrolyzed insulin B-chain (hydrolysis of Ala-Leu bond) [unidentified myxobacterium, unidentified myxobacterium AL-1]; affinity towards peptide bonds formed by at least one hydrophobic amino acid in a structure at least as large as a tetrapeptide [unidentified myxobacterium, unidentified myxobacterium AL-1]; pentaglycine + H2O -> ? [unidentified myxobacterium, unidentified myxobacterium AL-1]
Inhibitors (-): citrate; dinitrofluorobenzene; EDTA; iodoacetic acid; not: PCMB [unidentified myxobacterium]
pH optimum: 9 (cell wall lysis, azocoll) [unidentified myxobacterium]
pH stability: 3 (1 h, 95% loss of activity) [unidentified myxobacterium]; 6.5-9.5 (45°C, 1 h, maximal stability) [unidentified myxobacterium]
Thermal stability: 35 °C (0.02 M Tris-HCl, pH 9.0, 13% loss of activity after 8 h) [unidentified myxobacterium]; 40-50 °C (0.02 M Tris-HCl, pH 9.0, 70% loss of activity after 8 h) [unidentified myxobacterium]
Storage: 4°C, 0.02 M Tris-HCl, pH 9.0, stable for at least 8 h [unidentified myxobacterium]
Purification: strain AL-1 [unidentified myxobacterium]

Li, S.L.; Norioka, S.; Sakiyama, F. Molecular cloning and nucleotide sequence of the beta-lytic protease gene from Achromobacter lyticus (1990), J. Bacteriol., 172, 6506-6511.
Organisms: Achromobacter lyticus, Achromobacter lyticus M497-1, Lysobacter enzymogenes
Organism: M497-1 []

Kessler, E. beta-Lytic endopeptidases (1995), Methods Enzymol., 248, 740-756.
Organisms: Achromobacter lyticus, Lysobacter enzymogenes
Natural substrates and products: the primary biological role is the defense against bacteria in the environment, in particular against species of Staphylococcus or closely related organisms [Achromobacter lyticus, Lysobacter enzymogenes]
Substrates and products: 3-(2-Furylacryloyl)-Gly-Leu amide + H2O -> ? [Lysobacter enzymogenes]; Bacterial cell walls + H2O -> Hydrolyzed bacterial cell walls (cleaves specific peptide bonds within the cell wall peptidoglycan network) [Lysobacter enzymogenes]; Bacterial cell walls + H2O -> Hydrolyzed bacterial cell walls (Lysobacter enzymogenes enzyme: Arthrobacter globiformis cells) [Lysobacter enzymogenes]; Bacterial cell walls + H2O -> Hydrolyzed bacterial cell walls (Micrococcus lysodeikticus cells) [Lysobacter enzymogenes]; Benzyloxycarbonyl-Gly-Phe amide + H2O -> ? [Lysobacter enzymogenes]; casein + H2O -> hydrolyzed casein (limited activity) [Lysobacter enzymogenes]; Elastin-orcein + H2O -> Hydrolyzed elastin-orcein [Lysobacter enzymogenes]; Insulin B-chain + H2O -> Hydrolyzed insulin B-chain (does not act on A-chain of oxidized insulin, it cleaves the B-chain readily at Gly23-Phe24 and more slowly at Val18-Cys19-SO3H) [Lysobacter enzymogenes]
Metals and ions: Zinc (Lysobacter enzymogenes enzyme contains a zinc atom) [Lysobacter enzymogenes]
Inhibitors (-): 1,10-phenanthroline [Lysobacter enzymogenes]; diisopropylfluorophosphate [Lysobacter enzymogenes]
Subunits: x * 22000 Achromobacter lyticus, SDS-PAGE [Achromobacter lyticus]
Molecular weight: 19100 Da (Lysobacter enzymogenes, calculated from amino acid sequence) [Lysobacter enzymogenes]; 22000 Da (x * 22000 Achromobacter lyticus, SDS-PAGE) [Achromobacter lyticus]
pH optimum: 6.5 (3-(2-furylacryloyl)-Gly-Leu-amide, Lysobacter enzymogenes) [Lysobacter enzymogenes]; 8.5-9 (bacteriolysis, Lysobacter enzymogenes) [Lysobacter enzymogenes]
Crystal structure: Lysobacter enzymogenes [Lysobacter enzymogenes]

Cruse, W.B.T.; Whitaker, D.R. Preliminary crystallographic data for beta-lytic protease (1976), J. Mol. Biol., 102, 173-175.
Organisms: unidentified myxobacterium, unidentified myxobacterium 495

Li, S.; Norioka, S.; Sakiyama, F. Bacteriolytic activity and specificity of Achromobacter beta-lytic protease (1998), J. Biochem., 124, 332-339.
Organisms: Achromobacter lyticus
Substrates and products: DYMGWMDF-NH2 + H2O -> DYMG + WMDF-NH2; GNLWATGHFM-NH2 + H2O -> GNLWATG + HFM-NH2; KFIGLM-NH2 + H2O -> KFIG + Leu-Met-NH2; L-pyroglutamyl-HWSYGLRPG-NH2 + H2O -> L-pyroglutamyl-HWSYG + LRPG-NH2; L-pyroglutamyl-LM-NH2 + H2O -> ?; L-pyroglutamyl-QRLGNQWAVGHLM-NH2 + H2O -> L-pyroglutamyl-QRLG + NQWAVGHLM-NH2; L-pyroglutamyl-VPQWAVGHFM-NH2 + H2O -> L-pyroglutamyl-VPQWAVG + HFM-NH2; RPPGFSPFR + H2O -> RPPG + FSPFR; WAGGDASGE + H2O -> WAGG + DASGE; WAGGNASGE + H2O -> WAGG + NASGE
Metals and ions: Zn2+ (one zinc atom detected in the molecule by ion-spray mass spectrometry)
Inhibitors (-): 1,10-phenanthroline (90% inhibition); 2-mercaptoethanol (66% inhibition); only 2% inhibition with EDTA, no inhibition with diisopropyl fluorophosphate, phenylmethylsulfonyl fluoride, iodoacetate, phosphoramidon, N-chloroacetyl-N-hydroxy-leucyl-Ala-Gly-NH2, chymostatin, elastinal, leupeptin, and pepstatin
Molecular weight: 19280 Da (acetonitrile-inactivated enzyme, ion spray mass spectrometry); 19280 Da (calculated from the amino acid sequence deduced from the nucleotide sequence of the cloned blp gene); 19350 Da (active enzyme, ion spray mass spectrometry)
pH optimum: 9 (peptide substrates); 10 (bacterial substrates)
pH range: 7-10.5 (exhibits higher bacteriolytic activity at pH 10.0 than at pH 7.0-9.0)
Cloning: blp gene
Names used: Achromopeptidase component; beta-lytic metalloproteinase; beta-Lytic protease; blp; EC 3.4.24.4 (formerly included in); EC 3.4.99.13 (formerly); Myxobacter AL-1 proteinase I (formerly EC 3.4.99.29); Myxobacter beta-lytic proteinase; Myxobacter495 beta-lytic proteinase; Myxobacterium sorangium beta-lytic proteinase

Kessler, E. Beta-lytic metalloendopeptidase (2004), Handbook of Proteolytic Enzymes(Barrett,A. J. ,Rawlings,N. D. ,Woessner,J. F. ,Eds. )Academic Press, 1, 998-1000.
Organisms: Achromobacter lyticus, Lysobacter enzymogenes
Substrates and products: casein + H2O -> ? [Lysobacter enzymogenes]; elastin-orcein + H2O -> ? [Lysobacter enzymogenes]; furylacryloyl-Gly-Leu-NH2 + H2O -> ? [Lysobacter enzymogenes]; Insulin B-chain + H2O -> ? [Lysobacter enzymogenes]; no cleavage of Z-Gly-Phe [Lysobacter enzymogenes]; the enzyme only cleaves Gly-X bonds and favors hydrophobic or apolar residues to either side, it does not hydrolyze bonds with charged amino acids or proline adjacent, cleaves D-Ala-Gly and D-Ala-Ala bonds in the linkage between peptide subunit and the interpeptide bridge and also the Gly-Gly bond in the Staphylococcus aureus interpeptide bridge [Achromobacter lyticus]; peptidoglycan + H2O -> ? [Achromobacter lyticus, Lysobacter enzymogenes]; Z-Gly-Phe-NH2 + H2O -> ? [Lysobacter enzymogenes]
Metals and ions: Zn2+ (required for activity) [Achromobacter lyticus, Lysobacter enzymogenes]
Inhibitors (-): 1,10-phenanthroline [Lysobacter enzymogenes]; insensitive to DFP [Lysobacter enzymogenes]
Molecular weight: 19100 Da [Lysobacter enzymogenes]; 19300 Da [Achromobacter lyticus]
pH optimum: 6.5 (for FA-Gly-Leu-NH2 hydrolysis) [Lysobacter enzymogenes]; 9 (for bacteriolysis) [Lysobacter enzymogenes]
Application: ability to lyse Arthrobacter globiformis, Micrococcus luteus and Staphylococcus aureus cells, inhibits growth of sensitive organisms and may potentially serve as an antimicrobial agent [Lysobacter enzymogenes]; ability to lyse Micrococcus luteus and Staphylococcus aureus cells [Achromobacter lyticus]
Names used: beta-Lytic protease [Achromobacter lyticus, Lysobacter enzymogenes]

Goekcen, A.; Vilcinskas, A.; Wiesner, J. Biofilm-degrading enzymes from lysobacter gummosus (2014), Virulence, 5, 378-387.
Organisms: Lysobacter gummosus, Lysobacter gummosus DSM Z 6980
Protein: W0C1H2 (three isozymes) [Lysobacter gummosus, Lysobacter gummosus DSM Z 6980]
Function: enzyme identification by peptide mass fingerprinting [Lysobacter gummosus]; physiological function (a biofilm-degrading enzyme, overview. Degradation of biofilms formed by e.g. Staphylococcus epidermidis strain RP62A) [Lysobacter gummosus]
Localisation: extracellular [Lysobacter gummosus]
Subunits: x * 19100, about, sequence calculation [Lysobacter gummosus]
Molecular weight: 19100 Da (x * 19100, about, sequence calculation) [Lysobacter gummosus]
pH optimum: 8 (assay at) [Lysobacter gummosus]
pI: 9.3 (sequence calculation) [Lysobacter gummosus]
Cloning: DNA and amino acid sequence determination and analysis, phylogenetic analysis and tree [Lysobacter gummosus]
Purification: partial purification from an extracellular sample by anion exchange chromatography [Lysobacter gummosus]
Application: biotechnology (extracellular digestion of biofilms by Lysobacter gummosus depends on multiple bacteriolytic and proteolytic enzymes, which can be exploited for biofilm control, a following gel filtration step highly reduces enzyme activity) [Lysobacter gummosus]